Target: BCL2L15
Organism: Homo sapiens
Identifier: Q5TBC7
Protein name: Bcl-2-like protein 15

Regulation collected from pathway and interaction resources:
1. FOXP3 (Forkhead box protein P3) regulates transcription of BCL2L15 [HTRIdb; PMID 20554955]

Intercellular roles and location: intracellular